Curated chemical-gene interactions, Comparative Toxicogenomics Database
Organism: Bos taurus

Interactions in context:
- [the compound binds to TEMPO] inhibits the reaction [MPO protein results in increased chemical synthesis of Hypochlorous Acid] (PMID 34085520)
- [the compound binds to TEMPO] inhibits the reaction [MPO protein results in increased degradation of Hydrogen Peroxide] (PMID 34085520)

Effects on cell and tissue processes:
- [Heparin results in decreased import across plasma membrane] results in decreased uptake of [the compound binds to TEMPO], in Aorta, Endothelial Cells, Cells, Cultured (PMID 34085520)
- [the compound binds to TEMPO] inhibits the reaction [[MPO protein results in increased chemical synthesis of Hypochlorous Acid] which results in increased protein oxidation], in Aorta, Endothelial Cells, Cells, Cultured (PMID 34085520)
- [the compound binds to TEMPO] inhibits the reaction [MPO protein results in increased reactive nitrogen species metabolic process], in Aorta, Endothelial Cells, Cells, Cultured (PMID 34085520)
- [the compound binds to TEMPO] inhibits the reaction [[MPO protein results in increased reactive nitrogen species metabolic process] which results in increased abundance of 3-nitrotyrosine], in Aorta, Endothelial Cells, Cells, Cultured (PMID 34085520)

Compound: Putrescine (MeSH D011700)
